Causal activity model. Organism: Xenopus laevis.

1. activity of zbtb11.S [PMID 39083515]
   part of: eye development [PMID 39083515]
2. activity of zbtb11.S [PMID 39083515]
   part of: embryonic neurocranium morphogenesis [PMID 39083515]
3. activity of zbtb11.S [PMID 39083515]
   part of: rostrocaudal neural tube patterning [PMID 39083515]
4. protein binding, enabled by zbtb11.S [PMID 39083515]
   input: otx2.L [PMID 39083515]
5. activity of zbtb11.S [PMID 39083515]
   is causally upstream of or within eye development [PMID 39083515]

Gene products: otx2.L, zbtb11.S

Model: Zbtb11 interacts with Otx2 and patterns the anterior neuroectoderm in Xenopus.
add CC nucleus via fluorescence evidence used in manual assertion